Pathway figure: Pathogenic mechanisms of CRP causing inflammation and renal fibrosis in diabetic nephropathyCRP binds to FcGRII and activates the NFKB signal pathway to induce inflammation
Paper: Roles of pattern recognition receptors in diabetic nephropathy . Zhi-feng Zhou, et al. J Zhejiang Univ Sci B. 2020 Mar;21(3):192-203. PMC7086007, Fig. 1
Text mining of the figure suggests these Homo sapiens genes: CRP, SMAD3, MTOR

Caption: Pathogenic mechanisms of CRP causing inflammation and renal fibrosis in diabetic nephropathyCRP binds to FcγRII and activates the NF-κB signal pathway to induce inflammation. CRP can also activate the ERK1/2, Wnt/β-catenin, TGF-β1/Smad3, and non-TGF-β1/Smad3 signaling pathways to induce renal fibrosis. CRP, C-reactive protein; FcγRII, type II Fc receptor for immunoglobulin G (IgG); NF-κB, nuclear factor-κB; ERK, extracellular signal-regulated kinase; TGF-β1, transforming growth factor-β1; MAP, mannose-binding lectin (MBL)-associated protein; mTOR, mammalian target of rapamycin; EMT, epithelial-mesenchymal transformation
